MNXR193059: deoxyribonuclease V

Reaction: a deoxyinosine in DNA (MNXM1134073) + H2O (WATER) = a deoxyinosine-[DNA]-3'-hydroxyl (MNXM1134074) + a 5'-phospho-[DNA] (MNXM14929) + H(+) (MNXM1)
Mass and charge balanced.
Compounds:
- a deoxyinosine in DNA (MNXM1134073; metacycM:CPD-23250), C25H31N4O25P5*5, charge -5, SMILES [*]OP(=O)([O-])OC[C@H]1O[C@@H]([*])C[C@@H]1OP(=O)([O-])OC[C@H]1O[C@@H](N2C=NC3=C2N=CNC3=O)C[C@@H]1OP(=O)([O-])OC[C@H]1O[C@@H]([*])C[C@@H]1OP(=O)([O-])OC[C@H]1O[C@@H]([*])C[C@@H]1OP(=O)([O-])O[*]
- H2O (WATER; mnx:WATER), H2O, charge 0, SMILES [H]O[H]
- a deoxyinosine-[DNA]-3'-hydroxyl (MNXM1134074; metacycM:CPD-23251), C20H25N4O17P3*3, charge -3, SMILES [*]OP(=O)([O-])OC[C@H]1O[C@@H]([*])C[C@@H]1OP(=O)([O-])OC[C@H]1O[C@@H](N2C=NC3=C2N=CNC3=O)C[C@@H]1OP(=O)([O-])OC[C@H]1O[C@@H]([*])C[C@@H]1O
- a 5'-phospho-[DNA] (MNXM14929; metacycM:5-Phospho-DNA), C5H7O9P2*2, charge -3, SMILES [*]OP(=O)([O-])O[C@H]1C[C@H]([*])O[C@@H]1COP(=O)([O-])[O-]
- H(+) (MNXM1; mnx:PROTON), H, charge 1, SMILES [H+]
EC numbers: 3.1.21.7 (deoxyribonuclease V)

The same reaction in each source database:
- MetaCyc RXN-21350: a deoxyinosine in DNA + H2O => a deoxyinosine-[DNA]-3'-hydroxyl + a 5'-phospho-[DNA] + H+
